# ANAPC15
Organism: Homo sapiens
Identifier: P60006
Protein name: Anaphase-promoting complex subunit 15

Regulation collected from pathway and interaction resources:
E2F4 (Transcription factor E2F4) induces transcription of ANAPC15 [DoRothEA-A, HTRI, HTRIdb, PAZAR, DoRothEA confidence A; PMID 11799066, 17531812]

Intercellular roles and location: intracellular